Schema of the Raf/MEK/extracellular signal-regulated kinase (ERK) pathway and its regulators and effectors
Growth Inhibitory Signaling of the Raf/MEK/ERK Pathway. Pui-Kei Wu, et al. Int J Mol Sci. 2020 Aug;21(15):5436. PMC7432891, Figure 1

A schema of the Raf/MEK/extracellular signal-regulated kinase (ERK) pathway and its regulators and effectors. Growth factor receptor-bound protein 2 (Grb2); son of sevenless (Sos); large tumor suppressors (LATS); dual-specificity phosphatase (DUSP); ribosomal S6 kinase (RSK); mitogen activated protein kinase (MAPK)-activated protein kinase (MAPKAP); cyclin-dependent kinase inhibitor (CDKI); Hypoxia-inducible factor 1 (HIF1); CCAAT-enhancer-binding protein (C/EBP); signal transducer and activator of transcription protein (STAT); forkhead box protein O (FOXO); protein phosphorylation (P).

Automatic matches of the figure's words to Homo sapiens gene names (unchecked): GRB2, BCL2, APP, JUN, EBP, FOS, SP1
